Molecular mechanisms whereby RAS promotes cell senescence
Nore1a drives Ras to flick the P53 senescence switch. Howard Donninger, et al. Mol Cell Oncol. 2016 May;3(3):e1055050. PMC4909421, F1

Molecular mechanisms whereby RAS promotes cell senescence. In normal cells, RAS promotes the acetylation of p53 via NORE1A and HIPK2, which specifically activates p53 senescence activity (left panel) and serves as a protective mechanism to prevent unrestricted RAS-mediated proliferation. In the absence of NORE1A (right panel), the interaction of HIPK2 with p53 and concomitant p53 senescence-associated acetylation is reduced, resulting in bypass of this senescence signaling pathway and allowing RAS-mediated proliferative signals to predominate. Ac, acetylated lysine; P, phosphorylation.
